MAPK11 (Homo sapiens): relations recorded in INOH
The pairs below are inferred automatically from reactions and complexes. Any citations are for those, not for the pair itself. Where INOH names a whole class, such as kinases, every member is listed, tested or not.

MAPK11 controls phosphorylation of AKT1 [PMID 15996891, 16303314]; AKT2 [PMID 15996891, 16303314]; AKT3 [PMID 15996891, 16303314].